phenylamil
Mus musculus, Comparative Toxicogenomics Database, MeSH C047088

Phenylamil results in increased expression of mRNA:
- Adipoq, Aqp7, Cd36, Cebpa, Etv4, Etv5, Fabp4, Lpl, Pparg (PMID 20519739)

Interactions in context:
- PPARG protein promotes the reaction [phenylamil results in increased expression of ADIPOQ mRNA] (PMID 20519739)
- PPARG protein promotes the reaction [phenylamil results in increased expression of AQP7 mRNA] (PMID 20519739)
- [phenylamil co-treated with Harmine] results in increased expression of FABP4 mRNA (PMID 20519739)
- PPARG protein promotes the reaction [phenylamil results in increased expression of FABP4 mRNA] (PMID 20519739)
- [phenylamil co-treated with Harmine] results in increased expression of PPARG mRNA (PMID 20519739)
- PPARG protein affects the susceptibility to phenylamil (PMID 20519739)

Effects on cell and tissue processes:
- phenylamil inhibits the reaction [Dimethyl Sulfoxide results in increased cell differentiation], in Erythrocytes, Abnormal, Tumor Cells, Cultured (PMID 3422134)
